Organism: Schizosaccharomyces pombe (strain 972 / ATCC 24843) (Fission yeast)

Sub-pathway: phenylpyruvate from prephenate
Step 1 of 1: Putative prephenate dehydratase, gene pha2, UniProt O14361, EC 4.2.1.51
  prephenate + H(+) = 3-phenylpyruvate + CO2 + H2O [RHEA:21648]
  Location: Cytoplasm. Nucleus
  Function: Putative prephenate dehydratase required for the synthesis of L-phenylalanine.
  Evidence for the pathway: curator inference (PMID:17622533)

Pathway: L-phenylalanine biosynthesis (amino-acid biosynthesis) in Schizosaccharomyces pombe (strain 972 / ATCC 24843) (Fission yeast).
